Riboflavin biosynthesis in Photobacterium phosphoreum

Class: Cofactor biosynthesis

Sub-pathway: 2-hydroxy-3-oxobutyl phosphate from D-ribulose 5-phosphate
Step 1 of 1: 3,4-dihydroxy-2-butanone 4-phosphate synthase, gene ribB, UniProt P51962, EC 4.1.99.12
  D-ribulose 5-phosphate = (2S)-2-hydroxy-3-oxobutyl phosphate + formate + H(+) [RHEA:18457]
  Cofactors: Mg(2+), Mn(2+)
  Function: Catalyzes the conversion of D-ribulose 5-phosphate to formate and 3,4-dihydroxy-2-butanone 4-phosphate.

Sub-pathway: 5-amino-6-(D-ribitylamino)uracil from GTP
Step 1 of 4: GTP cyclohydrolase-2, gene ribA, UniProt P51618, EC 3.5.4.25
  GTP + 4 H2O = 2,5-diamino-6-hydroxy-4-(5-phosphoribosylamino)-pyrimidine + formate + 2 phosphate + 3 H(+) [RHEA:23704]
  Cofactors: Zn(2+)
  Function: Catalyzes the conversion of GTP to 2,5-diamino-6-ribosylamino-4(3H)-pyrimidinone 5'-phosphate (DARP), formate and pyrophosphate.
  Evidence for the pathway: by sequence model

Sub-pathway: riboflavin from 2-hydroxy-3-oxobutyl phosphate and 5-amino-6-(D-ribitylamino)uracil
Step 1 of 2: 6,7-dimethyl-8-ribityllumazine synthase, gene ribH, UniProt P51963, EC 2.5.1.78
  (2S)-2-hydroxy-3-oxobutyl phosphate + 5-amino-6-(D-ribitylamino)uracil = 6,7-dimethyl-8-(1-D-ribityl)lumazine + phosphate + 2 H2O + H(+) [RHEA:26152]
  Evidence for the pathway: by sequence model
Step 2 of 2: Riboflavin synthase, gene ribE, UniProt P51961, EC 2.5.1.9
  2 6,7-dimethyl-8-(1-D-ribityl)lumazine + H(+) = 5-amino-6-(D-ribitylamino)uracil + riboflavin [RHEA:20772] PMID:8144477
  Evidence for the pathway: experimental (PMID:8144477)
